Transport systems of one family in the Transporter Classification Database (Auxiliary transport proteins).

Substrates: choline alfoscerate
  Protein: NP_001318675.1

The entry described above is Family 8.A.264 (TC 8.A.264).